Sphingolipid metabolism in Kluyveromyces lactis (Yeast) (Candida sphaerica)

Class: Lipid metabolism

Member: Delta 8-(E)-sphingolipid desaturase, gene SLD, UniProt Q8NKG8, EC 1.14.19.18
  an N-acylsphing-4-enine + 2 Fe(II)-[cytochrome b5] + O2 + 2 H(+) = a (4E,8E)-4-sphinga-4,8-dienine ceramide + 2 Fe(III)-[cytochrome b5] + 2 H2O [RHEA:46280] PMID:12402089
  Location: Membrane; Multi-pass membrane protein
  Evidence for the pathway: curator inference (PMID:12402089)
